Airn mouse PMID:23444351
GO-CAM causal activity model. Organism: Mus musculus.

Steps, upstream to downstream:
1. activity of Airn [direct assay: PMID 23444351]
   is causally upstream of or within step 2 (regulatory ncRNA-mediated gene silencing) [direct assay: PMID 23444351]
2. regulatory ncRNA-mediated gene silencing
   input: Igf2r [PMID 23444351]
   negatively regulates (-) cell differentiation [direct assay: PMID 23444351]

Gene products: Airn, Igf2r